Cysteine sulfinic acid decarboxylase (gene CSAD, UniProt Q9Y600, HMDBP00936, locus 12q13.11-q14.3); also called Cysteine-sulfinate decarboxylase, Sulfinoalanine decarboxylase

Organism: Homo sapiens
Type: enzyme
EC: 4.1.1.29, 4.1.1.11
General function: Involved in carboxy-lyase activity
Domains: Pyridoxal_deC (PF00282)

Reactions:
reaction R01682 (experimental data)
reaction R02466 (experimental data)

Pathways:
Taurine and Hypotaurine Metabolism (SMP00021); Taurine and hypotaurine metabolism (map00430); taurine biosynthesis

Associated metabolites:
3-Sulfinoalanine; Hypotaurine; Cysteic acid; Taurine; 5-L-Glutamyl-taurine; Pyridoxal 5'-phosphate; Carbon dioxide; L-Cysteine (PMID 17139284, 17016423, 6953423, 236774, 7131091); Cysteine sulfinic acid

Gene Ontology:
Biological process: cellular nitrogen compound metabolic process; taurine biosynthetic process; sulfur amino acid catabolic process
Function: catalytic activity; binding; lyase activity; carbon-carbon lyase activity; carboxy-lyase activity; cofactor binding; pyridoxal phosphate binding
Molecular function: sulfinoalanine decarboxylase activity; pyridoxal phosphate binding
Process: metabolic process; cellular metabolic process; organic acid metabolic process; oxoacid metabolic process; carboxylic acid metabolic process

References:
PMID 14702039, PMID 15489334